Organism: Homo sapiens
Source: scConnect, family

Members (23):
1. ATP6V0A1, ATP6V0A2, ATP6V0A4, ATP6V0B, ATP6V0C, ATP6V0D1, ATP6V0D2, ATP6V0E1, ATP6V0E2, ATP6V1A, ATP6V1B1, ATP6V1B2, ATP6V1C1, ATP6V1C2, ATP6V1D, ATP6V1E1, ATP6V1E2, ATP6V1F, ATP6V1G1, ATP6V1G2, ATP6V1G3, ATP6V1H, TCIRG1

Category: V-type ATPase